Pathway figure: MicroRNA-Based Network Provides Potential Predictive Signatures and Reveals the Crucial Role of PI3K/AKT Signaling for Hepatic Lineage Maturation
Paper: A MicroRNA-Based Network Provides Potential Predictive Signatures and Reveals the Crucial Role of PI3K/AKT Signaling for Hepatic Lineage Maturation. Xicheng Wang, et al. Front Cell Dev Biol. 2021;9:670059. PMC8204022, F4
Automatic matches of the figure's words to Homo sapiens gene names (unchecked): E2F2, CTNNB1, SOX2, SP1, EED, TCF4, CEBPB, SMAD3, EHMT2, THRA, CBFB, ELK1, EP300, EPAS1, ERG, SIX1, BMP4, ESR2, SIRT1, F2, RUNX1T1, FLI1, RPS6KA5, ATOH8, FOS, ATF4, YAP1, RELB, ATF3, FOXM1, FOXO3, ASCL2, FOXP3, AKT2, ARNT, CSF1R, SPRYD4, CRY2, NTF3, PIK3R1, SLC10A7, HAND2, TIMP3, PNRC1, ACSL1, PAIP2, ANKRD46, HECW2, NHLRC3, RORA, TMEM64, PGRMC1, PDE4D, TMEM135, PTEN, CPEB3, SLC8A1, MEGF9, GATA2, GATA3, GRHL2, HOXA10, MYB, MAX, LIN28A, KLF5, KLF4, KDM4A, KAT2B, HOXB7, HNF4A, TP53, MITF, RELA, STAT3, MYCN, ZBTB16, TWIST1, TP73, CEBPA, AKT1, PBX2, NR1H4, NFKB1, KDM5B, HIF1A, TRIM32, ETS1, TAL1, LIN28B, SNAI1, BMI1, RUNX1, NFE2L2, SRSF1, BANP, E2F7, STAT1, PSMD9, TP63, ESR1, EGR1
Automatic matches of the figure's words to Mus musculus gene names (unchecked): E2f2, Ctnnb1, Sox2, Sp1, Eed, Tcf4, Cebpb, Smad3, Ehmt2, Thra, Cbfb, Elk1, Ep300, Epas1, Erg, Six1, Bmp4, Esr2, Sirt1, F2, Runx1t1, Fli1, Rps6ka5, Atoh8, Fos, Atf4, Yap1, Relb, Atf3, Foxm1, Foxo3, Ascl2, Foxp3, Akt2, Arnt, Csf1r, Spryd4, Cry2, Ntf3, Pik3r1, Slc10a7, Hand2, Timp3, Pnrc1, Acsl1, Paip2, Ankrd46, Hecw2, Nhlrc3, Rora, Tmem64, Pgrmc1, Pde4d, Tmem135, Pten, Cpeb3, Slc8a1, Megf9, Gata2, Gata3, Grhl2, Hoxa10, Myb, Max, Lin28a, Klf5, Klf4, Kdm4a, Kat2b, Hoxb7, Hnf4a, Mitf, Hdac2, Rela, Stat3, Mycn, Zbtb16, Twist1, Cebpa, Akt1, Pbx2, Nr1h4, Nfkb1, Kdm5b, Hif1a, Fosl1, Trim32, Ets1, Tal1, Lin28b, Snai1, Bmi1, Runx1, Nfe2l2, Srsf1, Banp, E2f7, Stat1, Psmd9, Esr1, Egr1

Caption: Construction of the “TF-miRNA-target” regulatory network based on 120 TFs, 17miRNAs, and 23 targets. Red and bold labels are the potential molecules included in the “PIK3/AKT” pathway. The line and arrow are the potential regulatory direction between linked nodes.
